# Microbial anti-inflammatory molecule (UniProt C7H4X2, HMDBP12362); also called MAM

Organism: Faecalibacterium duncaniae
Specific function: Plays an anti-inflammatory role in the mammalian intestine. The supernatant of this bacteria, or 2 purified fractions containing peptides derived from this protein, exerts inhibitory effects on IL1-beta-induced IL-8 secretion in intestinal epithelial CaCO-2 cells (PubMed:18936492, PubMed:26045134). Mice fed this bacterium suffer less severe symptoms in 2,4,6-trinitrobenzenesulphonic acid (TNBS)-induced colitis (PubMed:18936492). Expression in human epithelial cell lines (HEK293T, HT29) shows a decrease in activation of NF-kappa-B induced by Carma-1 (CARD11) or lipopolysaccharide. The decrease occurs in a MAM-dose dependent manner. Also inhibits activation induced by IKBKB in HEK293T cells. Expression in cell lines has no effect on the STAT3 pathway. L.lactis expressing the protein offers a protective effect to mice in dinitrobenzene sulfonic acid (DNBS) and dextran sodium sulfate (DSS)-induced colitis (PubMed:26045134, PubMed:28203226). It may play a role in maintaining the intestinal barrier, which is important in diabetes mellitus (Probable).

## Associated metabolites
Dextran; Dinitrobenzene sulfonic acid; Lipopolysaccharide

## Gene Ontology
Cellular component: extracellular region

## References
PMID 26045134, PMID 18936492, PMID 28203226, PMID 31503404